Relations of Homo sapiens L3MBTL3 in Comparative Toxicogenomics Database, through Pathway Commons
Gene-to-gene relations here were derived automatically, often by joining two papers through a shared chemical. They need not mean that one gene acts on the other.

L3MBTL3 has its expression controlled by INS [PMID 28628672].
L3MBTL3 is affected by (-)-epigallocatechin 3-gallate [PMID 22079256]; 17beta-hydroxy-5alpha-androstan-3-one [PMID 29581250]; 3-isobutyl-1-methyl-7H-xanthine [PMID 28628672]; 8-Br-cAMP [PMID 22079614]; FR900359 [PMID 37730182]; N(alpha)-methyl-L-tryptophan [PMID 31054353]; S-(1,2-dichlorovinyl)-L-cysteine [PMID 35811015]; benzo[a]pyrene [PMID 27901495]; bisphenol A [PMID 28628672, 29275510, 31715268, 33221593, 35479511]; calcitriol [PMID 16002434]; cobalt dichloride [PMID 19320972, 24386269]; dexamethasone [PMID 28628672]; indometacin [PMID 28628672]; lipopolysaccharide [PMID 35811015]; methyl methanesulfonate [PMID 23649840, 26011545]; paracetamol [PMID 29067470, 33387578]; potassium chromate [PMID 22079256]; protein kinase inhibitor [PMID 28003376]; sodium arsenite [PMID 25879800]; trichostatin A [PMID 24935251]; urethane [PMID 28818685]; valproic acid [PMID 23179753, 24935251, 25064622, 25979313, 29154799]; zoledronic acid [PMID 24714768].
L3MBTL3 is in a complex with BCLAF1.